Organism: Escherichia coli K-12 MG1655
General function: chemotaxis
Specific function: Controls the rotational direction of flagella during chemotaxis.

Gene Ontology
Function: bacterial-type flagellum basal body; bacterial-type flagellum-dependent cell motility; chemotaxis; integral component of membrane; plasma membrane

Protein: Flagellar protein FliL (fliL, b1944, UniProt P0ABX8)